# 5-Amino-6-(5'-phosphoribosylamino)uracil
KEGG compound C01268
Also called: 5-Amino-6-(ribosylamino)-2,4-(1H,3H)-pyrimidinedione 5'-phosphate; 5-Amino-6-(5-phosphoribosylamino)uracil

Properties
  Formula: C9H15N4O9P
  Exact mass: 354.0577
  Mol weight: 354.21

Reactions
  5-Amino-6-(5'-phospho-D-ribitylamino)uracil + NADP+ <=> 5-Amino-6-(5'-phosphoribosylamino)uracil + NADPH + H+ (R03458, EC 1.1.1.193)
  2,5-Diamino-6-(5-phospho-D-ribosylamino)pyrimidin-4(3H)-one + H2O <=> 5-Amino-6-(5'-phosphoribosylamino)uracil + Ammonia (R03459, EC 3.5.4.26)

Pathways
  Riboflavin metabolism (map00740)
  Metabolic pathways (map01100)
  Biosynthesis of secondary metabolites (map01110)
  Biosynthesis of cofactors (map01240)

Modules
  Riboflavin biosynthesis, plants and bacteria, GTP => riboflavin/FMN/FAD (M00125)

Classification
  Glycosides > N-glycosides

Cross-references
  PubChem: 4487
  ChEBI: 18337
  KNApSAcK: C00019665
  PDB-CCD: AOF[PDBj]
  NIKKAJI: J1.722.459J
